Tretinoin (part 9 of 15)
Homo sapiens, Comparative Toxicogenomics Database, MeSH D014212

- [NTF3 protein co-treated with Tretinoin] results in increased expression of NES protein (PMID 16996685)
- [Chir 99021 co-treated with 4-(5-benzo(1,3)dioxol-5-yl-4-pyridin-2-yl-1H-imidazol-2-yl)benzamide co-treated with Tretinoin] results in increased expression of NEUROG2 mRNA (PMID 31711903)
- TGM2 protein affects the reaction [[Tretinoin co-treated with Arsenic Trioxide] results in increased expression of NFE2L2 mRNA] (PMID 37446117)
- [Tretinoin co-treated with Arsenic Trioxide] results in increased expression of NFE2L2 mRNA (PMID 37446117)
- Tretinoin inhibits the reaction [Arsenic Trioxide affects the localization of NFE2L2 protein] (PMID 25003661)
- Tretinoin inhibits the reaction [sodium arsenite results in increased expression of NFE2L2 protein] (PMID 30309986)
- [SN50 peptide affects the localization of [RELA protein binds to NFKB1 protein]] inhibits the reaction [Tretinoin results in increased expression of SOD2 protein] (PMID 18280257)
- [Tretinoin co-treated with Ascorbic Acid] results in decreased expression of NFYA mRNA (PMID 16443354)
- [sodium arsenite co-treated with Tretinoin] results in increased expression of NFYB protein (PMID 39571964)
- [Tretinoin co-treated with Ascorbic Acid] results in decreased expression of NINJ1 mRNA (PMID 16443354)
- [sodium arsenite co-treated with Tretinoin] results in decreased expression of NIT1 protein (PMID 39571964)
- [Decitabine co-treated with Tretinoin] results in increased expression of NKX2-1 mRNA (PMID 19524134)
- [Tretinoin co-treated with Phenylbutyrates co-treated with 1-hydroxy-2-oxo-3,3-bis(2-aminoethyl)-1-triazene] results in increased expression of NKX2-5 protein (PMID 23284745)
- [Tretinoin co-treated with Ascorbic Acid] results in decreased expression of NME1 mRNA (PMID 16443354)
- Tretinoin promotes the reaction [tributyltin results in decreased expression of NME2 protein] (PMID 30806631)
- Tretinoin promotes the reaction [triphenyltin chloride results in decreased expression of NME2 protein] (PMID 30806631)
- Thiophenes analog promotes the reaction [Tretinoin results in increased expression of NMI mRNA] (PMID 16140955)
- [4-(5-benzo(1,3)dioxol-5-yl-4-pyridin-2-yl-1H-imidazol-2-yl)benzamide co-treated with Tretinoin] inhibits the reaction [Chir 99021 results in increased expression of NODAL mRNA] (PMID 31711903)
- [sodium arsenite co-treated with Tretinoin] results in increased expression of NOLC1 protein (PMID 39571964)
- Tretinoin promotes the reaction [[RARA protein binds to RXRA protein] which binds to NOS2A promoter] (PMID 17306764)
- Tretinoin promotes the reaction [NOS3 protein results in increased chemical synthesis of Nitric Oxide] (PMID 16043647)
- [Tretinoin co-treated with Phenylbutyrates co-treated with 1-hydroxy-2-oxo-3,3-bis(2-aminoethyl)-1-triazene] results in increased expression of NOTCH1 protein (PMID 23284745)
- arachidonyl-2-chloroethylamide inhibits the reaction [Tretinoin results in increased expression of NPHS1 mRNA] (PMID 30184259)
- BMS 189453 inhibits the reaction [Tretinoin results in increased activity of NPHS1 enhancer] (PMID 12660332)
- Tretinoin binds to and results in increased activity of NPHS1 enhancer (PMID 12660332)
- Tretinoin promotes the reaction [NPM1 protein binds to TFAP2A protein] (PMID 17318229)
- Tretinoin promotes the reaction [[NPM1 protein binds to TFAP2A protein] which binds to NPM1 promoter] (PMID 17318229, 17318229)
- [sodium arsenite co-treated with Tretinoin] results in increased expression of NPY protein (PMID 39571964)
- alpha-pyrrolidinononanophenone analog promotes the reaction [Tretinoin results in increased expression of NQO1 mRNA] (PMID 38040126)
- [sodium arsenite co-treated with Tretinoin] results in increased expression of NQO1 protein (PMID 39571964)
- Tretinoin inhibits the reaction [Arsenic Trioxide results in increased expression of NQO1 protein] (PMID 25003661)
- Tretinoin inhibits the reaction [Chenodeoxycholic Acid results in increased activity of NR1H4 protein] (PMID 25257666)
- Tretinoin inhibits the reaction [pregna-4,17-diene-3,16-dione results in decreased activity of NR1H4 protein] (PMID 25257666)
- Tretinoin binds to and results in increased activity of NR1I3 protein alternative form (PMID 31312845)
- [Tretinoin co-treated with Ascorbic Acid] results in increased expression of NR3C1 mRNA (PMID 16443354)
- leptomycin B inhibits the reaction [Tretinoin affects the localization of [NR4A1 protein binds to RXRA protein]] (PMID 14592536)
- Tretinoin affects the localization of [NR4A1 protein binds to RXRA protein] (PMID 14592536)
- Tretinoin inhibits the reaction [Indomethacin results in increased expression of NR4A1 mRNA] (PMID 10919358)
- Tretinoin results in increased activity of [NR4A1 protein binds to RXRA protein] (PMID 14592536)
- [Tretinoin co-treated with Ascorbic Acid] results in increased expression of NR4A3 mRNA (PMID 16443354)
- [sodium arsenite co-treated with Tretinoin] results in increased expression of NRGN protein (PMID 39571964)
- [sodium arsenite co-treated with Tretinoin] results in increased expression of NSG2 protein (PMID 39571964)
- [sodium arsenite co-treated with Tretinoin] results in increased expression of NT5C protein (PMID 39571964)
- [NTF3 protein co-treated with Tretinoin] results in increased expression of NTRK3 mRNA (PMID 16996685)
- [Tretinoin co-treated with Phenylbutyrates co-treated with 1-hydroxy-2-oxo-3,3-bis(2-aminoethyl)-1-triazene] results in increased expression of NUMB protein (PMID 23284745)
- [sodium arsenite co-treated with Tretinoin] results in increased expression of NUP153 protein (PMID 39571964)
- Ro 41-5253 inhibits the reaction [Tretinoin results in increased expression of OAS2 mRNA] (PMID 16636311)
- [Chir 99021 co-treated with 4-(5-benzo(1,3)dioxol-5-yl-4-pyridin-2-yl-1H-imidazol-2-yl)benzamide co-treated with Tretinoin] results in increased expression of OLIG3 mRNA (PMID 31711903)
- [Arsenic Trioxide co-treated with Tretinoin] results in decreased expression of ONECUT2 mRNA (PMID 38179723)
- mitragynine inhibits the reaction [Tretinoin results in increased expression of OPRM1 mRNA] (PMID 23608241)
- Morphine inhibits the reaction [Tretinoin results in increased expression of OPRM1 mRNA] (PMID 23608241)
- Naloxone inhibits the reaction [Morphine inhibits the reaction [Tretinoin results in increased expression of OPRM1 mRNA]] (PMID 23608241)
- [Tretinoin co-treated with Ascorbic Acid] results in decreased expression of OS9 mRNA (PMID 16443354)
- [Tretinoin co-treated with OSM protein] results in increased expression of TIMP1 mRNA (PMID 16467367)
- [Tretinoin co-treated with Arsenic Trioxide] results in decreased expression of PAK3 mRNA (PMID 15894607)
- [sodium arsenite co-treated with Tretinoin] results in decreased expression of PALM3 protein (PMID 39571964)
- Tretinoin inhibits the reaction [geldanamycin results in increased degradation of PARP1 protein] (PMID 17293044)
- [Chir 99021 co-treated with 4-(5-benzo(1,3)dioxol-5-yl-4-pyridin-2-yl-1H-imidazol-2-yl)benzamide co-treated with Tretinoin] results in increased expression of PAX3 mRNA (PMID 31711903)
- [4-(5-benzo(1,3)dioxol-5-yl-4-pyridin-2-yl-1H-imidazol-2-yl)benzamide co-treated with Tretinoin] promotes the reaction [Chir 99021 results in increased expression of PAX6 mRNA] (PMID 31711903)
- anatoxin a promotes the reaction [Tretinoin results in decreased expression of PAX6 mRNA] (PMID 38070836)
- [Decitabine co-treated with Tretinoin] results in increased expression of PAX8 mRNA (PMID 19524134)
- [sodium arsenite co-treated with Tretinoin] results in decreased expression of PBK protein (PMID 39571964)
- [sodium arsenite co-treated with Tretinoin] results in decreased expression of PBRM1 protein (PMID 39571964)
- [PCNA protein binds to RARA protein] which affects the susceptibility to Tretinoin (PMID 16055921)
- Tretinoin promotes the reaction [PCNA protein binds to RARA protein] (PMID 16055921)
- [sodium arsenite co-treated with Tretinoin] results in decreased expression of PCYT2 protein (PMID 39571964)
- 2-(4-morpholinyl)-8-phenyl-4H-1-benzopyran-4-one promotes the reaction [Tretinoin results in increased expression of PDCD4 protein] (PMID 17259349)
- PDCD4 protein promotes the reaction [Tretinoin results in decreased expression of WT1 protein] (PMID 17259349)
- PDCD4 protein results in increased susceptibility to Tretinoin (PMID 17259349)
- Sirolimus promotes the reaction [Tretinoin results in increased expression of PDCD4 protein] (PMID 17259349)
- [Tretinoin co-treated with Arsenic Trioxide] affects the expression of PDE4DIP mRNA (PMID 15894607)
- [Tretinoin binds to [RXRA protein binds to RARA protein]] which binds to PDK4 promoter (PMID 16757381)
- Tretinoin promotes the reaction [SP1 protein binds to PDK4 promoter] (PMID 16757381)
- [Tretinoin co-treated with Arsenic Trioxide] results in increased expression of PECAM1 mRNA (PMID 15894607)
- [sodium arsenite co-treated with Tretinoin] results in decreased expression of PEX10 protein (PMID 39571964)
- [Tretinoin co-treated with Arsenic Trioxide] results in decreased expression of PEX3 mRNA (PMID 15894607)
- [Tretinoin co-treated with Arsenic Trioxide] results in increased expression of PGD mRNA (PMID 15894607)
- [sodium arsenite co-treated with Tretinoin] results in decreased expression of PHOX2A protein (PMID 39571964)
- LE 540 inhibits the reaction [Tretinoin results in increased expression of and results in increased activity of PIK3CB protein] (PMID 16043647)
- Tretinoin results in increased expression of and results in increased activity of PIK3CB protein (PMID 16043647)
- [Arsenic Trioxide co-treated with Tretinoin] results in decreased expression of PIN1 protein (PMID 30093655)
- Arsenic Trioxide promotes the reaction [Tretinoin results in decreased expression of and results in increased degradation of PIN1 protein] (PMID 30093655)
- Tretinoin promotes the reaction [Arsenic Trioxide results in decreased expression of and results in increased degradation of PIN1 protein] (PMID 30093655)
- Tretinoin promotes the reaction [Arsenic Trioxide results in increased degradation of PIN1 protein] (PMID 30093655)
- Tretinoin results in decreased expression of and results in increased degradation of PIN1 protein (PMID 30093655)
- [sodium arsenite co-treated with Tretinoin] results in increased expression of PIN4 protein (PMID 39571964)
- [sodium arsenite co-treated with Tretinoin] results in decreased expression of PIP4K2C protein (PMID 39571964)
- [Tretinoin co-treated with Arsenic Trioxide] results in increased expression of PKM mRNA (PMID 15894607)
- Tretinoin inhibits the reaction [Cisplatin results in increased expression of PMAIP1 mRNA] (PMID 21532991)
- Tretinoin inhibits the reaction [Cisplatin results in increased expression of PMAIP1 protein] (PMID 21532991)
- PML gene mutant form results in decreased susceptibility to [Arsenic Trioxide co-treated with Tretinoin] (PMID 26285909)
- PML protein mutant form results in increased susceptibility to Tretinoin (PMID 32929351)
- [PML protein mutant form results in increased susceptibility to Tretinoin] which results in increased abundance of and results in increased secretion of Triglycerides (PMID 32929351)
- [Tretinoin co-treated with Arsenic Trioxide] results in decreased expression of PML mRNA alternative form (PMID 19225113)
- [Tretinoin co-treated with Arsenic Trioxide] results in increased degradation of PML protein mutant form (PMID 32929351)
- [Tretinoin co-treated with Butyrates] results in increased cleavage of PML protein mutant form (PMID 12130515)
- [Tretinoin co-treated with hexamethylene bisacetamide] results in increased cleavage of PML protein mutant form (PMID 12130515)
- Tretinoin inhibits the reaction [PML protein mutant form results in decreased expression of SPI1 mRNA] (PMID 16352814)
- Tretinoin inhibits the reaction [PML protein mutant form results in decreased expression of SPI1 protein] (PMID 16352814)
- Tretinoin results in increased degradation of [PML protein mutant form binds to RARA protein mutant form] (PMID 28130038)
- [sodium arsenite co-treated with Tretinoin] results in decreased expression of PNKP protein (PMID 39571964)
- [sodium arsenite co-treated with Tretinoin] results in increased expression of PNMA2 protein (PMID 39571964)
- [Tretinoin co-treated with Zoledronic Acid] results in increased expression of PON2 protein (PMID 20349282)
- 2,4,5,2',4',5'-hexachlorobiphenyl inhibits the reaction [[Dimethyl Sulfoxide co-treated with Tretinoin] results in increased expression of POT1 mRNA] (PMID 26330309)
- 3,4,5,3',4'-pentachlorobiphenyl inhibits the reaction [[Dimethyl Sulfoxide co-treated with Tretinoin] results in increased expression of POT1 mRNA] (PMID 26330309)
- [Dimethyl Sulfoxide co-treated with Tretinoin] results in increased expression of POT1 mRNA (PMID 26330309)
- Tretinoin promotes the reaction [POU2F1 protein binds to SPI1 promoter] (PMID 16352814)
- [PPARG protein results in increased expression of RDH10 protein] which results in increased chemical synthesis of Tretinoin (PMID 16982809)
- [Rosiglitazone results in increased activity of PPARG protein] which results in increased abundance of Tretinoin (PMID 16982809)
- [Tretinoin co-treated with Arsenic Trioxide] results in increased expression of PPARG protein (PMID 32929351)
- [Tretinoin co-treated with Tamoxifen] results in decreased expression of PPIA protein (PMID 17098229)
- Thiophenes analog promotes the reaction [Tretinoin results in decreased expression of PPM1G mRNA] (PMID 16140955)
- [sodium arsenite co-treated with Tretinoin] results in decreased expression of PPP1R11 protein (PMID 39571964)
- Tretinoin promotes the reaction [PPP2CA protein binds to RBL2 protein] (PMID 16206244)
- Tretinoin results in increased expression of and results in decreased phosphorylation of and results in increased activity of PPP2CA protein (PMID 16206244)
- [Tretinoin co-treated with Arsenic Trioxide] results in decreased expression of PPP4C protein (PMID 15894607)
- [Arsenic Trioxide co-treated with Tretinoin] results in increased expression of PRAM1 mRNA (PMID 38179723)
- PRAME protein results in decreased activity of Tretinoin (PMID 16179254)
- Tretinoin promotes the reaction [RARA protein binds to PRAME protein] (PMID 16179254)
- [Tretinoin co-treated with Arsenic Trioxide] results in decreased expression of PRDM8 mRNA (PMID 15894607)
- PRDX2 protein results in decreased susceptibility to Tretinoin (PMID 16932348)
- TGM2 protein affects the reaction [[Tretinoin co-treated with Arsenic Trioxide] results in increased expression of PRDX5 mRNA] (PMID 37446117)
- [Tretinoin co-treated with Arsenic Trioxide] results in increased expression of PRDX5 mRNA (PMID 37446117)
- Tretinoin affects the activity of and affects the localization of PREP protein (PMID 21487212)
- [sodium arsenite co-treated with Tretinoin] results in increased expression of PRKAR1A protein (PMID 39571964)
- PRKCA protein affects the reaction [Tretinoin results in increased activity of STS protein] (PMID 16178010)
- Tretinoin promotes the reaction [Arsenic Trioxide results in increased expression of PRKCB mRNA] (PMID 10673743)
- PRKCD protein affects the reaction [Tretinoin results in increased activity of STS protein] (PMID 16178010)
- [Tretinoin co-treated with Ascorbic Acid] results in increased expression of PRKCQ mRNA (PMID 16443354)
- Tretinoin affects the reaction [1-Methyl-4-phenylpyridinium affects the expression of PRKN protein alternative form] (PMID 28688199)
- Tretinoin affects the reaction [benzyloxycarbonylleucyl-leucyl-leucine aldehyde affects the expression of PRKN protein alternative form] (PMID 28688199)
- Tretinoin affects the reaction [Carbonyl Cyanide m-Chlorophenyl Hydrazone affects the expression of PRKN protein alternative form] (PMID 28688199)
- Tretinoin affects the reaction [Oxidopamine affects the expression of PRKN protein alternative form] (PMID 28688199)
- Thiophenes analog promotes the reaction [Tretinoin results in decreased expression of PRMT1 mRNA] (PMID 16140955)
- Tretinoin inhibits the reaction [PRMT1 protein binds to RARA protein] (PMID 16782888)
- [Tretinoin co-treated with Arsenic Trioxide] results in increased expression of PRPF18 mRNA (PMID 15894607)
- [Tretinoin co-treated with Arsenic Trioxide] results in increased expression of PRPF8 mRNA (PMID 15894607)
- Arsenic Trioxide promotes the reaction [Tretinoin results in decreased expression of PRTN3 mRNA] (PMID 26892147)
- Go 6976 inhibits the reaction [Tretinoin results in increased expression of PSEN1 protein] (PMID 19476501)
- [Tretinoin co-treated with Tamoxifen] results in decreased expression of PSMA1 protein (PMID 17098229)
- [sodium arsenite co-treated with Tretinoin] results in increased expression of PSMB3 protein (PMID 39571964)
- [Tretinoin co-treated with Arsenic Trioxide] results in increased expression of PSMB8 mRNA (PMID 15894607)
- [Tretinoin co-treated with Arsenic Trioxide] results in increased expression of PSMC2 mRNA (PMID 15894607)
- [Tretinoin co-treated with Ascorbic Acid] results in increased expression of PSMC3 mRNA (PMID 16443354)
- [Tretinoin co-treated with Arsenic Trioxide] results in increased expression of PSMD13 mRNA (PMID 15894607)
- [sodium arsenite co-treated with Tretinoin] results in increased expression of PTBP1 protein (PMID 39571964)
- Decitabine promotes the reaction [Tretinoin results in decreased methylation of PTEN promoter] (PMID 21801466)
- fludarabine promotes the reaction [Tretinoin results in decreased methylation of PTEN promoter] (PMID 21801466)
- Tretinoin promotes the reaction [Decitabine results in decreased methylation of PTEN promoter] (PMID 21801466)
- PTGDS protein binds to Tretinoin (PMID 22043816)
- Arsenic Trioxide inhibits the reaction [Tretinoin results in increased expression of PTGS1 protein] (PMID 18354491)
- 2-(2-amino-3-methoxyphenyl)-4H-1-benzopyran-4-one inhibits the reaction [Tretinoin results in increased expression of PTGS2 protein] (PMID 16894348)
- Cycloheximide inhibits the reaction [Tretinoin results in increased expression of PTGS2 protein] (PMID 16894348)
- Dactinomycin inhibits the reaction [Tretinoin results in increased expression of PTGS2 protein] (PMID 16894348)
- [Tretinoin co-treated with Lipopolysaccharides co-treated with trichostatin A] results in decreased expression of PTGS2 protein (PMID 16959971)
- [Tretinoin co-treated with Lipopolysaccharides] results in decreased expression of PTGS2 protein (PMID 16959971)
- PTK2 protein results in decreased susceptibility to Tretinoin (PMID 16226872)
- [sodium arsenite co-treated with Tretinoin] results in decreased expression of PTPN11 protein (PMID 39571964)
- SUMO1 mutant form inhibits the reaction [Tretinoin results in increased expression of PXN mRNA] (PMID 24819975)
- Arsenic Trioxide promotes the reaction [Tretinoin results in decreased expression of RAB2A protein] (PMID 30093655)
- Tretinoin promotes the reaction [Arsenic Trioxide results in decreased expression of RAB2A protein] (PMID 30093655)
- [Tretinoin co-treated with Arsenic Trioxide] results in increased expression of RAB31 mRNA (PMID 15894607)
- [Tretinoin co-treated with Arsenic Trioxide] results in increased expression of RAB33A mRNA (PMID 15894607)
- [sodium arsenite co-treated with Tretinoin] results in decreased expression of RAB3A protein (PMID 39571964)
- [sodium arsenite co-treated with Tretinoin] results in increased expression of RAB4A protein (PMID 39571964)
- [Tretinoin co-treated with Ascorbic Acid] results in decreased expression of RAB6A mRNA (PMID 16443354)
- [sodium arsenite co-treated with Tretinoin] results in increased expression of RAB6D protein (PMID 39571964)
- [Tretinoin co-treated with Arsenic Trioxide] results in increased expression of RABGGTA mRNA (PMID 15894607)
- Thiophenes analog promotes the reaction [Tretinoin results in decreased expression of RABGGTB mRNA] (PMID 16140955)
- [sodium arsenite co-treated with Tretinoin] results in decreased expression of RABL6 protein (PMID 39571964)
- [Tretinoin co-treated with Zoledronic Acid] results in increased expression of RAD17 protein (PMID 20349282)
- [Tretinoin co-treated with Arsenic Trioxide] results in increased expression of RAD23B protein (PMID 15894607)
- [Tretinoin co-treated with Ascorbic Acid] results in increased expression of RAD51C mRNA (PMID 16443354)
- [sodium arsenite co-treated with Tretinoin] results in decreased expression of RALY protein (PMID 39571964)
- [sodium arsenite co-treated with Tretinoin] results in decreased expression of RAN protein (PMID 39571964)
- 2-bromopalmitate inhibits the reaction [Tretinoin results in decreased expression of RARA protein] (PMID 30076181)
- [2-bromopalmitate results in increased susceptibility to Tretinoin] which results in increased expression of RARA protein (PMID 30076181)
- 4-(5,6-dihydro-5,5-dimethyl-8-(quinolin-3-yl)naphthalen-2-carboxamido)benzoic acid inhibits the reaction [Tretinoin results in increased expression of RARA mRNA] (PMID 25725299)
- benzyloxycarbonylleucyl-leucyl-leucine aldehyde inhibits the reaction [Tretinoin results in decreased expression of RARA protein] (PMID 24819975)
- benzyloxycarbonylleucyl-leucyl-leucine aldehyde inhibits the reaction [Tretinoin results in increased degradation of RARA protein] (PMID 20945414)
- caffeic acid phenethyl ester promotes the reaction [Tretinoin results in increased activity of RARA protein] (PMID 16766008)
- [Decitabine co-treated with Tretinoin] results in increased expression of RARA mRNA (PMID 19524134)
- Lipopolysaccharides promotes the reaction [Tretinoin results in increased expression of RARA mRNA] (PMID 17216566)
- [Melatonin co-treated with Tretinoin] results in increased activity of RARA protein (PMID 10965999)
- Melatonin promotes the reaction [Tretinoin results in increased activity of RARA protein] (PMID 15813899)
- RARA gene mutant form results in decreased susceptibility to Tretinoin (PMID 25003661)
- RARA protein promotes the reaction [Tretinoin results in increased activity of STS protein] (PMID 16178010)
- RARA protein promotes the reaction [Tretinoin results in increased expression of VEGFA mRNA] (PMID 17170094)
- RARA protein results in increased susceptibility to Tretinoin (PMID 16287870, 20945414, 23830798)
- Ro 41-5253 inhibits the reaction [Tretinoin results in increased expression of RARA mRNA] (PMID 17216566)
- Thiophenes analog promotes the reaction [Tretinoin results in increased expression of RARA mRNA alternative form] (PMID 16140955)
- Tretinoin binds to [RXRA protein binds to RARA protein] (PMID 16757381)
- [Tretinoin co-treated with Arsenic Trioxide] results in decreased expression of RARA mRNA alternative form (PMID 19225113)
- [Tretinoin co-treated with Butyrates] results in increased cleavage of RARA protein mutant form (PMID 12130515)
- [Tretinoin co-treated with caffeic acid phenethyl ester] results in increased expression of RARA mRNA (PMID 16766008)
- [Tretinoin co-treated with caffeic acid phenethyl ester] results in increased expression of RARA protein (PMID 16766008)
- [Tretinoin co-treated with hexamethylene bisacetamide] results in increased cleavage of RARA protein mutant form (PMID 12130515)
- Tretinoin inhibits the reaction [RARA protein mutant form results in decreased expression of SPI1 mRNA] (PMID 16352814)
- Tretinoin inhibits the reaction [RARA protein mutant form results in decreased expression of SPI1 protein] (PMID 16352814)
- Tretinoin inhibits the reaction [SIN3A protein binds to RARA protein] (PMID 16782888)
- Tretinoin results in increased activity of [RARA protein binds to RXRA protein] (PMID 14592536, 20008677)
- Tretinoin results in increased expression of and results in increased activity of RARA protein (PMID 16158052)
- Tretinoin results in increased sumoylation of and results in decreased degradation of RARA protein (PMID 15171703)
- [Tretinoin results in increased sumoylation of and results in decreased degradation of RARA protein] promotes the reaction [RARA protein binds to RXRA protein] (PMID 15171703)
- Tretinoin results in increased ubiquitination of and results in increased degradation of RARA protein (PMID 15171703, 20945414)
- [Tretinoin results in increased ubiquitination of and results in increased degradation of RARA protein] inhibits the reaction [RARA protein binds to RXRA protein] (PMID 15171703)
- triphenyl phosphate inhibits the reaction [Tretinoin results in increased expression of RARA mRNA] (PMID 25725299)
- ZNF366 protein promotes the reaction [Tretinoin results in increased activity of [RARA protein binds to RXRA protein]] (PMID 20008677)
- 2-(2-chloro-4-iodophenylamino)-N-cyclopropylmethoxy-3,4-difluorobenzamide inhibits the reaction [Tretinoin results in increased expression of RARB mRNA] (PMID 17077328)
- 2-bromopalmitate promotes the reaction [Tretinoin results in increased expression of RARB mRNA] (PMID 30076181)
- AGN 193109 inhibits the reaction [Tretinoin results in increased expression of RARB protein] (PMID 16894348)
- Arsenic Trioxide inhibits the reaction [Tretinoin results in increased expression of RARB mRNA] (PMID 16184197)
- Arsenic Trioxide inhibits the reaction [Tretinoin results in increased expression of RARB protein] (PMID 11133770)
- BMS453 inhibits the reaction [Tretinoin results in increased expression of RARB mRNA] (PMID 16289102)
- CD2665 inhibits the reaction [Tretinoin results in increased expression of RARB mRNA] (PMID 25725299)
- [Decitabine co-treated with Tretinoin] results in increased expression of RARB mRNA (PMID 19524134)
- Decitabine promotes the reaction [Tretinoin results in increased expression of RARB mRNA] (PMID 17079450)
- Decitabine promotes the reaction [Tretinoin results in increased expression of RARB protein] (PMID 15959780)
- Quinolines analog inhibits the reaction [Tretinoin results in increased expression of RARB mRNA] (PMID 35483669)
- R116010 promotes the reaction [Tretinoin results in increased expression of RARB mRNA] (PMID 17486130)
- RARB gene modified form results in decreased susceptibility to Tretinoin (PMID 16287870)
- RARB protein alternative form results in decreased susceptibility to Tretinoin (PMID 17001699)
- RARB protein alternative form results in increased susceptibility to Tretinoin (PMID 16288117)
- RARB protein promotes the reaction [Tretinoin results in increased expression of VEGFA mRNA] (PMID 17170094)
- RARB protein results in increased susceptibility to Tretinoin (PMID 16236281)
- SUMO1 mutant form inhibits the reaction [Tretinoin results in increased expression of RARB mRNA] (PMID 24819975)
- [Tretinoin co-treated with Decitabine] results in increased expression of RARB mRNA (PMID 15959780)
- [Tretinoin co-treated with trichostatin A] results in increased expression of RARB mRNA (PMID 15959780)
- [Tretinoin co-treated with trichostatin A] results in increased expression of RARB protein (PMID 15959780)
- [Tretinoin co-treated with Vorinostat] results in increased expression of RARB mRNA alternative form (PMID 16832676)
- Tretinoin promotes the reaction [RARB protein alternative form binds to RBP1 promoter] (PMID 17079450)
- Tretinoin results in increased expression of and results in increased activity of RARB protein (PMID 16158052)
- [trichostatin A co-treated with Tretinoin] results in increased expression of RARB protein (PMID 12839938)
- trichostatin A promotes the reaction [Tretinoin results in increased expression of RARB protein] (PMID 15959780)
- TRIM16 protein promotes the reaction [Tretinoin results in increased expression of RARB mRNA] (PMID 16636064)
- triphenyl phosphate inhibits the reaction [Tretinoin results in increased expression of RARB mRNA] (PMID 25725299)
- CD2665 inhibits the reaction [Tretinoin results in increased expression of RARG mRNA] (PMID 25725299)
- [Decitabine co-treated with Tretinoin] results in increased expression of RARG mRNA (PMID 19524134)
- RARG protein affects the susceptibility to Tretinoin (PMID 11340568)
- RARG protein promotes the reaction [Tretinoin results in increased expression of VEGFA mRNA] (PMID 17170094)
